PML
Organism: Homo sapiens
Identifier: P29590
Protein name: Protein PML

Regulation collected from pathway and interaction resources:
SUMO1 (Small ubiquitin-related modifier 1) activates PML [BioGRID, DIP, HINT, HPRD, IntAct, LMPID, Lit-BM-17, SIGNOR, SPIKE, Wang; PMID 22875967, 25497731, 11948183, 17036045, 17081985, 17081986, 17344210, 19217413, 19380586, 21057547, 28851805, 31879127, 34795231, 35871297, 9885291, 11080164, 8806687, 9756909, 15388847, 21192925, 18931695, 16189514]
TP53 (Cellular tumor antigen p53) activates PML [BioGRID, HINT, HPRD, IntAct, Lit-BM-17, SPIKE, Wang; PMID 15375079, 11025664, 11080164, 12915590, 16007146, 20972456, 21057547, 11704853, 25241761, 14976551, 22869143, 18431400, 16713569]
RNF4 (E3 ubiquitin-protein ligase RNF4) inhibits (majority of sources) or activates PML [BioGRID, HINT, Lit-BM-17, SIGNOR, Wang; PMID 18708055, 22388745, 18408734, 19380586, 23028697, 24637324, 24907272, 15707587, 21252943, 23530056]
CHEK2 (Serine/threonine-protein kinase Chk2) acts on PML [HPRD, PhosphoSite, REACH, SIGNOR, Sparser, dbPTM, iPTMnet; PMID 12402044, 19473886, 23293771, 23316480, 25482067, 29416846, 32579110, 33322746]
HIPK2 (Homeodomain-interacting protein kinase 2) activates PML [HINT, HPRD, PhosphoSite, REACH, RLIMS-P, SIGNOR, SPIKE, Sparser, dbPTM, iPTMnet, phosphoELM; PMID 19015637, 20188669, 26539288, 27308327, 27689990, 17081983]
MAPK7 (Mitogen-activated protein kinase 7) inhibits PML [HINT, HPRD, PhosphoSite, REACH, RLIMS-P, SIGNOR, Sparser, iPTMnet, phosphoELM; PMID 20832753, 22869143, 23316480, 23730625, 26539288, 28153789]
MDM2 (E3 ubiquitin-protein ligase Mdm2) activates PML [HINT, HPRD, IntAct, SPIKE, Wang; PMID 12759344, 12915590, 14507915, 15195100, 20972456, 16713569]
SUMO2 (Small ubiquitin-related modifier 2) acts on PML [HINT, HPRD, SPIKE; PMID 28851805, 34795231, 9452416, 18931695, 16713569]
CDK2 (Cyclin-dependent kinase 2) acts on PML [PhosphoSite, REACH, iPTMnet; PMID 17989716, 21840486, 25293974, 23526763]
CSNK2A1 (Casein kinase II subunit alpha) inhibits PML [BioGRID, HINT, HPRD, PhosphoSite, SIGNOR, SPIKE, iPTMnet, phosphoELM; PMID 16873060, 19217413, 19380586, 17145710]
MAPK1 (Mitogen-activated protein kinase 1) activates PML [HPRD, PhosphoSite, REACH, SIGNOR, Sparser, iPTMnet, phosphoELM; PMID 15093545, 23293771, 23316480, 29416846]
CDK1 (Cyclin-dependent kinase 1) inhibits PML [PhosphoSite, REACH, SIGNOR, iPTMnet; PMID 23526763, 21840486]
MAPK14 (Mitogen-activated protein kinase 14) acts on PML [HPRD, PhosphoPoint, SPIKE; PMID 15273249, 16189514]
RNF111 (E3 ubiquitin-protein ligase Arkadia) inhibits PML [Lit-BM-17, SIGNOR; PMID 22493164, 23530056]
AURKA (Aurora kinase A) acts on PML [HPRD, PhosphoPoint; PMID 15749021]
BIRC6+RPS27A complex activates PML [SIGNOR; PMID 34199813]
BIRC6+UBA52 complex activates PML [SIGNOR; PMID 34199813]
BIRC6+UBB complex activates PML [SIGNOR; PMID 34199813]
BIRC6+UBC complex activates PML [SIGNOR; PMID 34199813]
CSNK2A1+CSNK2B complex inhibits PML [SPIKE; PMID 18931695]
EP300 (Histone acetyltransferase p300) activates PML [HPRD, Wang; PMID 11940591]
HIPK1 (Homeodomain-interacting protein kinase 1) activates PML [SPIKE, Wang; PMID 12529400]
MAPK3 (Mitogen-activated protein kinase 3) activates PML [HPRD, PhosphoSite, SIGNOR, iPTMnet, phosphoELM; PMID 15093545]
RPS27A+UBE2A complex activates PML [SIGNOR; PMID 34199813]
RPS27A+UBE2B complex activates PML [SIGNOR; PMID 34199813]
RPS27A+UBE2C complex activates PML [SIGNOR; PMID 34199813]
RPS27A+UBE2D1 complex activates PML [SIGNOR; PMID 34199813]
RPS27A+UBE2D2 complex activates PML [SIGNOR; PMID 34199813]
RPS27A+UBE2D3 complex activates PML [SIGNOR; PMID 34199813]
RPS27A+UBE2D4 complex activates PML [SIGNOR; PMID 34199813]
RPS27A+UBE2E1 complex activates PML [SIGNOR; PMID 34199813]
RPS27A+UBE2E2 complex activates PML [SIGNOR; PMID 34199813]
RPS27A+UBE2E3 complex activates PML [SIGNOR; PMID 34199813]
RPS27A+UBE2G1 complex activates PML [SIGNOR; PMID 34199813]
RPS27A+UBE2G2 complex activates PML [SIGNOR; PMID 34199813]
RPS27A+UBE2H complex activates PML [SIGNOR; PMID 34199813]
RPS27A+UBE2I complex activates PML [SIGNOR; PMID 34199813]
RPS27A+UBE2J1 complex activates PML [SIGNOR; PMID 34199813]
RPS27A+UBE2J2 complex activates PML [SIGNOR; PMID 34199813]
RPS27A+UBE2K complex activates PML [SIGNOR; PMID 34199813]
RPS27A+UBE2L3 complex activates PML [SIGNOR; PMID 34199813]
RPS27A+UBE2L5 complex activates PML [SIGNOR; PMID 34199813]
RPS27A+UBE2L6 complex activates PML [SIGNOR; PMID 34199813]
RPS27A+UBE2M complex activates PML [SIGNOR; PMID 34199813]
RPS27A+UBE2N complex activates PML [SIGNOR; PMID 34199813]
RPS27A+UBE2NL complex activates PML [SIGNOR; PMID 34199813]
RPS27A+UBE2Q1 complex activates PML [SIGNOR; PMID 34199813]
RPS27A+UBE2Q2 complex activates PML [SIGNOR; PMID 34199813]
RPS27A+UBE2R2 complex activates PML [SIGNOR; PMID 34199813]
RPS27A+UBE2S complex activates PML [SIGNOR; PMID 34199813]
RPS27A+UBE2T complex activates PML [SIGNOR; PMID 34199813]
RPS27A+UBE2U complex activates PML [SIGNOR; PMID 34199813]
RPS27A+UBE2V1 complex activates PML [SIGNOR; PMID 34199813]
RPS27A+UBE2V2 complex activates PML [SIGNOR; PMID 34199813]
RPS27A+UBE2W complex activates PML [SIGNOR; PMID 34199813]
RPS27A+UBE2Z complex activates PML [SIGNOR; PMID 34199813]
TGFBR1 (TGF-beta receptor type-1) acts on PML [HPRD, PhosphoPoint, Wang; PMID 15356634]
TGFBR2 (TGF-beta receptor type-2) acts on PML [HPRD, PhosphoPoint, Wang; PMID 15356634]
TP73 (Tumor protein p73) activates PML [HPRD, Wang; PMID 11832207]
TRIM24 (Transcription intermediary factor 1-alpha) acts on PML [HPRD, PhosphoPoint; PMID 10610177]
UBA52+UBE2A complex activates PML [SIGNOR; PMID 34199813]
UBA52+UBE2B complex activates PML [SIGNOR; PMID 34199813]
UBA52+UBE2C complex activates PML [SIGNOR; PMID 34199813]
UBA52+UBE2D1 complex activates PML [SIGNOR; PMID 34199813]
UBA52+UBE2D2 complex activates PML [SIGNOR; PMID 34199813]
UBA52+UBE2D3 complex activates PML [SIGNOR; PMID 34199813]
UBA52+UBE2D4 complex activates PML [SIGNOR; PMID 34199813]
UBA52+UBE2E1 complex activates PML [SIGNOR; PMID 34199813]
UBA52+UBE2E2 complex activates PML [SIGNOR; PMID 34199813]
UBA52+UBE2E3 complex activates PML [SIGNOR; PMID 34199813]
UBA52+UBE2G1 complex activates PML [SIGNOR; PMID 34199813]
UBA52+UBE2G2 complex activates PML [SIGNOR; PMID 34199813]
UBA52+UBE2H complex activates PML [SIGNOR; PMID 34199813]
UBA52+UBE2I complex activates PML [SIGNOR; PMID 34199813]
UBA52+UBE2J1 complex activates PML [SIGNOR; PMID 34199813]
UBA52+UBE2J2 complex activates PML [SIGNOR; PMID 34199813]
UBA52+UBE2K complex activates PML [SIGNOR; PMID 34199813]
UBA52+UBE2L3 complex activates PML [SIGNOR; PMID 34199813]
UBA52+UBE2L5 complex activates PML [SIGNOR; PMID 34199813]
UBA52+UBE2L6 complex activates PML [SIGNOR; PMID 34199813]
UBA52+UBE2M complex activates PML [SIGNOR; PMID 34199813]
UBA52+UBE2N complex activates PML [SIGNOR; PMID 34199813]
UBA52+UBE2NL complex activates PML [SIGNOR; PMID 34199813]
UBA52+UBE2Q1 complex activates PML [SIGNOR; PMID 34199813]
UBA52+UBE2Q2 complex activates PML [SIGNOR; PMID 34199813]
UBA52+UBE2R2 complex activates PML [SIGNOR; PMID 34199813]
UBA52+UBE2S complex activates PML [SIGNOR; PMID 34199813]
UBA52+UBE2T complex activates PML [SIGNOR; PMID 34199813]
UBA52+UBE2U complex activates PML [SIGNOR; PMID 34199813]
UBA52+UBE2V1 complex activates PML [SIGNOR; PMID 34199813]
UBA52+UBE2V2 complex activates PML [SIGNOR; PMID 34199813]
UBA52+UBE2W complex activates PML [SIGNOR; PMID 34199813]
UBA52+UBE2Z complex activates PML [SIGNOR; PMID 34199813]
UBB+UBE2A complex activates PML [SIGNOR; PMID 34199813]
UBB+UBE2B complex activates PML [SIGNOR; PMID 34199813]
UBB+UBE2C complex activates PML [SIGNOR; PMID 34199813]
UBB+UBE2D1 complex activates PML [SIGNOR; PMID 34199813]
UBB+UBE2D2 complex activates PML [SIGNOR; PMID 34199813]
UBB+UBE2D3 complex activates PML [SIGNOR; PMID 34199813]
UBB+UBE2D4 complex activates PML [SIGNOR; PMID 34199813]
UBB+UBE2E1 complex activates PML [SIGNOR; PMID 34199813]
UBB+UBE2E2 complex activates PML [SIGNOR; PMID 34199813]
UBB+UBE2E3 complex activates PML [SIGNOR; PMID 34199813]
UBB+UBE2G1 complex activates PML [SIGNOR; PMID 34199813]
UBB+UBE2G2 complex activates PML [SIGNOR; PMID 34199813]
UBB+UBE2H complex activates PML [SIGNOR; PMID 34199813]
UBB+UBE2I complex activates PML [SIGNOR; PMID 34199813]
UBB+UBE2J1 complex activates PML [SIGNOR; PMID 34199813]
UBB+UBE2J2 complex activates PML [SIGNOR; PMID 34199813]
UBB+UBE2K complex activates PML [SIGNOR; PMID 34199813]
UBB+UBE2L3 complex activates PML [SIGNOR; PMID 34199813]
UBB+UBE2L5 complex activates PML [SIGNOR; PMID 34199813]
UBB+UBE2L6 complex activates PML [SIGNOR; PMID 34199813]
UBB+UBE2M complex activates PML [SIGNOR; PMID 34199813]
UBB+UBE2N complex activates PML [SIGNOR; PMID 34199813]
UBB+UBE2NL complex activates PML [SIGNOR; PMID 34199813]
UBB+UBE2Q1 complex activates PML [SIGNOR; PMID 34199813]
UBB+UBE2Q2 complex activates PML [SIGNOR; PMID 34199813]
UBB+UBE2R2 complex activates PML [SIGNOR; PMID 34199813]
UBB+UBE2S complex activates PML [SIGNOR; PMID 34199813]
UBB+UBE2T complex activates PML [SIGNOR; PMID 34199813]
UBB+UBE2U complex activates PML [SIGNOR; PMID 34199813]
UBB+UBE2V1 complex activates PML [SIGNOR; PMID 34199813]
UBB+UBE2V2 complex activates PML [SIGNOR; PMID 34199813]
UBB+UBE2W complex activates PML [SIGNOR; PMID 34199813]
UBB+UBE2Z complex activates PML [SIGNOR; PMID 34199813]
UBC+UBE2A complex activates PML [SIGNOR; PMID 34199813]
UBC+UBE2B complex activates PML [SIGNOR; PMID 34199813]
UBC+UBE2C complex activates PML [SIGNOR; PMID 34199813]
UBC+UBE2D1 complex activates PML [SIGNOR; PMID 34199813]
UBC+UBE2D2 complex activates PML [SIGNOR; PMID 34199813]
UBC+UBE2D3 complex activates PML [SIGNOR; PMID 34199813]
UBC+UBE2D4 complex activates PML [SIGNOR; PMID 34199813]
UBC+UBE2E1 complex activates PML [SIGNOR; PMID 34199813]
UBC+UBE2E2 complex activates PML [SIGNOR; PMID 34199813]
UBC+UBE2E3 complex activates PML [SIGNOR; PMID 34199813]
UBC+UBE2G1 complex activates PML [SIGNOR; PMID 34199813]
UBC+UBE2G2 complex activates PML [SIGNOR; PMID 34199813]
UBC+UBE2H complex activates PML [SIGNOR; PMID 34199813]
UBC+UBE2I complex activates PML [SIGNOR; PMID 34199813]
UBC+UBE2J1 complex activates PML [SIGNOR; PMID 34199813]
UBC+UBE2J2 complex activates PML [SIGNOR; PMID 34199813]
UBC+UBE2K complex activates PML [SIGNOR; PMID 34199813]
UBC+UBE2L3 complex activates PML [SIGNOR; PMID 34199813]
UBC+UBE2L5 complex activates PML [SIGNOR; PMID 34199813]
UBC+UBE2L6 complex activates PML [SIGNOR; PMID 34199813]
UBC+UBE2M complex activates PML [SIGNOR; PMID 34199813]
UBC+UBE2N complex activates PML [SIGNOR; PMID 34199813]
UBC+UBE2NL complex activates PML [SIGNOR; PMID 34199813]
UBC+UBE2Q1 complex activates PML [SIGNOR; PMID 34199813]
UBC+UBE2Q2 complex activates PML [SIGNOR; PMID 34199813]
UBC+UBE2R2 complex activates PML [SIGNOR; PMID 34199813]
UBC+UBE2S complex activates PML [SIGNOR; PMID 34199813]
UBC+UBE2T complex activates PML [SIGNOR; PMID 34199813]
UBC+UBE2U complex activates PML [SIGNOR; PMID 34199813]
UBC+UBE2V1 complex activates PML [SIGNOR; PMID 34199813]
UBC+UBE2V2 complex activates PML [SIGNOR; PMID 34199813]
UBC+UBE2W complex activates PML [SIGNOR; PMID 34199813]
UBC+UBE2Z complex activates PML [SIGNOR; PMID 34199813]
Signalling regulators without a cited paper, each activates PML: ARHGAP24, DAPK3, HDAC7, UBA7, YAP1 [Wang]
Signalling regulators without a cited paper, each acts on PML: ATR [PhosphoPoint]
Signalling regulators without a cited paper, each inhibits PML: FKBP1A, PRAM1, SIRT1 [Wang]
RARA (Retinoic acid receptor alpha) induces transcription of PML [ARACNe-GTEx, ExTRI, GEREDB, KEGG, RegNetwork, TRED, DoRothEA confidence D; PMID 12207890, 1319828, 15688037, 1652368, 7808017, 7934155, 7967725, 9462740]
STAT1 (Signal transducer and activator of transcription 1-alpha/beta) induces transcription of PML [ENCODE-proximal, ExTRI, PAZAR, TRRUST, DoRothEA confidence A; PMID 15519999, 21115099, 22589541]
TP53 (Cellular tumor antigen p53) induces transcription of PML [DoRothEA-reviews, ExTRI, RegNetwork, TFactS, TRED, TRRUST, DoRothEA confidence A; PMID 14715247, 14992722, 18056437]
ARID3A (AT-rich interactive domain-containing protein 3A) induces transcription of PML [TRRUST, DoRothEA confidence D; PMID 22010578]
CTNNB1 (Catenin beta-1) induces transcription of PML [TFactS; PMID 12384561]
IRF9 (Interferon regulatory factor 9) induces transcription of PML [ARACNe-GTEx, KEGG, TRRUST, DoRothEA confidence A; PMID 8681971]
MYC (Myc proto-oncogene protein) induces transcription of PML [ExTRI, KEGG; PMID 15735755]
PML (Protein PML) induces transcription of PML [TRRUST; PMID 15529177]
STAT2 (Signal transducer and activator of transcription 2) induces transcription of PML [ARACNe-GTEx, DoRothEA-A, ENCODE-proximal, ExTRI, HTRI, HTRIdb, ReMap, TRRUST, DoRothEA confidence A; PMID 17062732]
Small molecules without a cited paper, each acts on PML: 444795 [CancerDrugsDB]
Phosphorylation at Ser8 by HIPK2 [PhosphoSite, REACH, RLIMS-P, SIGNOR, Sparser, dbPTM, phosphoELM; PMID 19015637, 26539288, 27308327, 27689990, 17081983]
Phosphorylation at Thr28 by MAPK1 [PhosphoSite, SIGNOR; PMID 15093545]; MAPK3 [PhosphoSite]
Phosphorylation at Ser36 by MAPK1 [HPRD, PhosphoSite, SIGNOR, phosphoELM; PMID 15093545]; HIPK2 [HPRD, PhosphoSite, phosphoELM]; MAPK3 [HPRD, PhosphoSite, phosphoELM]
Phosphorylation at Ser38 by HIPK2 [HPRD, KEA, PhosphoSite, REACH, SIGNOR, Sparser, dbPTM, phosphoELM; PMID 19015637, 26539288, 27308327, 27689990]; MAPK1 [HPRD, PhosphoSite, SIGNOR, phosphoELM; PMID 15093545]; MAPK3 [HPRD, PhosphoSite, phosphoELM]
Phosphorylation at Ser40 by MAPK1 [HPRD, PhosphoSite, SIGNOR, phosphoELM; PMID 15093545]; MAPK3 [HPRD, PhosphoSite, phosphoELM]
Sumoylation at Lys65 by SUMO1 [SIGNOR; PMID 9756909]
Phosphorylation at Ser117 by CHEK2 [HPRD, PhosphoSite, REACH, SIGNOR, Sparser, dbPTM; PMID 12402044, 19473886, 23293771, 23316480, 25482067, 29416846, 32579110, 33322746]
Sumoylation at Lys160 by SUMO1 [SIGNOR; PMID 9756909]
Phosphorylation at Ser403 by MAPK7 [HPRD, PhosphoSite, REACH, RLIMS-P, SIGNOR, Sparser, phosphoELM; PMID 23316480, 23730625, 26539288, 28153789]
Phosphorylation at Thr409 by MAPK7 [HPRD, PhosphoSite, REACH, SIGNOR, Sparser, phosphoELM; PMID 23316480, 23730625, 26539288, 28153789]
Sumoylation at Lys490 by SUMO1 [SIGNOR; PMID 9756909]
Phosphorylation at Ser518 by CSNK2A1 [SIGNOR; PMID 16873060]; CDK1 [PhosphoSite, REACH; PMID 23526763]; CDK2 [PhosphoSite, REACH; PMID 23526763]
Phosphorylation at Ser527 by MAPK1 [HPRD, PhosphoSite, SIGNOR, phosphoELM; PMID 15093545]; MAPK3 [HPRD, PhosphoSite, phosphoELM]
Phosphorylation at Ser530 by MAPK3 [HPRD, PhosphoSite, SIGNOR, phosphoELM; PMID 15093545]; MAPK1 [HPRD, PhosphoSite, SIGNOR, phosphoELM; PMID 15093545]
Phosphorylation at Ser560 by CSNK2A1 [HPRD, PhosphoSite, phosphoELM]
Phosphorylation at Ser561 by CSNK2A1 [HPRD, PhosphoSite, phosphoELM]
Phosphorylation at Ser562 by CSNK2A1 [HPRD, PhosphoSite]
Phosphorylation at Ser565 by CSNK2A1 [HPRD, PhosphoSite, SIGNOR, phosphoELM; PMID 16873060]
Binding partners, no direction known: ACACA [KEGG]; ACACB [KEGG]; ARNT [BioGRID, HPRD, SPIKE; PMID 12354770]; BCL2A1 [KEGG]; CCN1 [KEGG]; CCNA2 [KEGG]; CCNT1 [HPRD, Lit-BM-17; PMID 12727882]; CEBPE [KEGG]; CREBBP [HINT, HPRD, SPIKE; PMID 10077561, 12622724, 10610177, 12142048, 12234245, 16713569]; CRIP1 [KEGG]; DAXX [BioGRID, HINT, HPRD, IntAct, Lit-BM-17, MPPI, SPIKE; PMID 10525530, 10684855, 11244500, 15710327, 17360386, 10669754, 12529400, 17081986, 20972456, 21840486, 12595526, 15350595, 14517282, 12150977, 21474068, 21482821, 23222847, 17145710]; EIF4E [BioGRID, HINT, HPRD, InnateDB, SPIKE; PMID 11500381, 11575918, 12167712, 12438698, 12554669, 19262567, 16189514]; GATA2 [HPRD, Lit-BM-17, SPIKE; PMID 10938104, 16189514]; HDAC1 [HINT, HPRD, Lit-BM-17, SPIKE; PMID 11259576, 11430826, 18644863, 25812002, 16713569]; HDAC3 [HPRD, SPIKE; PMID 11259576, 16189514]; HHEX [HPRD, Lit-BM-17, SPIKE; PMID 10597310, 16189514]; JUP [KEGG]; KLHL20 [HINT, IntAct; PMID 20389280, 21840486, 24487962, 25619834]; MYC [BioGRID, HPRD; PMID 15735755]; NCOR1 [HINT, HPRD, Lit-BM-17, SPIKE; PMID 10882117, 11430826, 16713569]; NCOR2 [BioGRID, HPRD; PMID 11585900]; NR4A1 [HPRD, SPIKE; PMID 12032831, 16713569]; PIN1 [BioGRID, HINT, LMPID; PMID 24586174, 20100838, 21840486, 18039859]; PML [BioGRID, HINT, HPRD, HuRI, Lit-BM-17, NetPath; PMID 16778193, 22773875, 9671498, 10669754, 12438698, 25355412, 27903803, 29599493, 31439836, 9230084, 10938104, 12837286, 9294197, 16540467, 22493164, 15356634]; PSMA3 [InnateDB, Lit-BM-17; PMID 21988832]; RARA [BioGRID, HPRD, SPIKE; PMID 11050004, 12935927, 1311253, 10610177, 16713569]; RB1 [BioGRID, HPRD, SPIKE; PMID 21205865, 9448006, 16189514]; RELA [BioGRID, HPRD, InnateDB, NetPath, SPIKE, Wang; PMID 12540841, 16713569]; RPL11 [HPRD, SPIKE; PMID 15195100, 16189514]; SP1 [HINT, HPRD, SPIKE; PMID 24728382, 9819401, 16713569]
Binding partners, no direction known: SP100 [BioGRID, Wang; PMID 21172801]; SUV39H1 [HPRD, SPIKE; PMID 16449642, 17145710]; TDG [HPRD, SPIKE; PMID 15569683, 16189514]; TGIF1 [HINT, HPRD, NetPath, SPIKE; PMID 16916642, 18511908]; THRA [HPRD, SPIKE; PMID 10610177, 16189514]; TRIM69 [HPRD, SPIKE; PMID 12837286, 16189514]; UBE2I [BioGRID, HINT, Lit-BM-17; PMID 15809060, 29535160, 12641448, 15561718, 17081986, 18691969, 22155184, 27903803, 29599493, 29773808, 30292834, 30935967, 32001251, 35667129, 9885291, 21988832, 27030546]; ZBTB16 [HINT, HPRD, InnateDB, IntAct, Lit-BM-17, SPIKE; PMID 19523849, 9294197, 11175338, 16189514]

Intercellular roles and location: intracellular
NetPath pathways: Transforming growth factor beta (TGF-beta) receptor; Tumor necrosis factor (TNF) alpha
SignaLink pathways: JAK/STAT; TGF